BUD19 (SGD:S000003724)
GO-CAM causal activity model. Organism: Saccharomyces cerevisiae S288C.

Annotated activities:
- BUD19 acts in cellular bud site selection [high throughput mutant phenotypic: PMID 11452010]
- BUD19 has no recorded molecular function [no data found: GO_REF:0000015]
Other statements:
- BUD19 has no recorded location [no data found: GO_REF:0000015]